Ctsd
Organism: Mus musculus
Protein name: Cathepsin D

Ligands in cell-cell communication lists:
1. App (Amyloid-beta precursor protein): listed by Ding 2016